Organism: Bacillus subtilis 168
Source: SubtiWiki

Genes in order:
1. iolR (BSU_39770): transcriptional repressor
2. iolS (BSU_39780): unknown

Repressed by: iolR
Sigma factor: sigA

Operon: iolR to iolS operon
